Reaction: 1,2-Diacyl-sn-glycerol(22:6(4Z,7Z,10Z,13Z,16Z,19Z)/20:5(5Z,8Z,11Z,14Z,17Z)) + Phosphatidylethanolamine(16:1(9Z)/22:6(4Z,7Z,10Z,13Z,16Z,19Z)) = Triacylglycerol (22:6(4Z,7Z,10Z,13Z,16Z,19Z)/20:5(5Z,8Z,11Z,14Z,17Z)/22:6(4Z,7Z,10Z,13Z,16Z,19Z)) + a 1-acyl-sn-glycero-3-phosphoethanolamine (n-C16:1)
Not balanced or not checked.
Compounds:
- 1,2-Diacyl-sn-glycerol(22:6(4Z,7Z,10Z,13Z,16Z,19Z)/20:5(5Z,8Z,11Z,14Z,17Z)) (MNXM1091585; biggM:12dgr226n3205n3)
- Phosphatidylethanolamine(16:1(9Z)/22:6(4Z,7Z,10Z,13Z,16Z,19Z)) (MNXM1093864; biggM:pe1619Z226n3)
- Triacylglycerol (22:6(4Z,7Z,10Z,13Z,16Z,19Z)/20:5(5Z,8Z,11Z,14Z,17Z)/22:6(4Z,7Z,10Z,13Z,16Z,19Z)) (MNXM1094236; biggM:tag226n3205n3226n3)
- a 1-acyl-sn-glycero-3-phosphoethanolamine (n-C16:1) (MNXM6601; metacycM:CPD0-2151), C21H42NO7P, charge 0, SMILES CCCCCCCCC=CCCCCCC(=O)OC[C@@H](O)COP(=O)([O-])OCC[NH3+]

The same reaction in each source database:
- BiGG: 1-Acyl-sn-glycero-3-phosphoethanolamine (n-C16:1) + Triacylglycerol (22:6(4Z,7Z,10Z,13Z,16Z,19Z)/20:5(5Z,8Z,11Z,14Z,17Z)/22:6(4Z,7Z,10Z,13Z,16Z,19Z)) = 1,2-Diacyl-sn-glycerol(22:6(4Z,7Z,10Z,13Z,16Z,19Z)/20:5(5Z,8Z,11Z,14Z,17Z)) + Phosphatidylethanolamine(16:1(9Z)/22:6(4Z,7Z,10Z,13Z,16Z,19Z))

Names: Phospholipid: diacylglycerol acyltransferase (22:6(4Z,7Z,10Z,13Z,16Z,19Z)/20:5(5Z,8Z,11Z,14Z,17Z)/22:6(4Z,7Z,10Z,13Z,16Z,19Z))

Source identifiers: BiGG PLDAGAT_DHA_EPA_DHA_PE_11_c
MetaNetX MNXR161077
